# phosphodiesterase 4D
Class: enzyme
Family: Phosphodiesterases, 3',5'-cyclic nucleotide (PDEs)
Genes: human PDE4D; mouse Pde4d; rat Pde4d

Ligands:
- Approved drug: apremilast (inhibitor, inhibition, selective; pIC50 7.5; human; PMID 24882690)
- Approved drug: difamilast (inhibitor, inhibition; pIC50 7.3; human)
- Approved drug: nerandomilast (inhibitor, inhibition; pIC50 7.0; human; PMID 35517783)
- MR-L2 (allosteric modulator, activation; pEC50 5.9; human; PMID 37974956)
- zatolmilast (allosteric modulator, negative; pIC50 6.0; human; PMID 31013090)
- zatolmilast (allosteric modulator, negative, selective; pIC50 8.1; human; PMID 31013090)
- zatolmilast (allosteric modulator, negative; pIC50 6.9; human; PMID 31013090)
- α-mangostin (inhibitor, inhibition; pIC50 5.9; human; PMID 32115956)
- α-mangostin derivative 4e (inhibitor, inhibition; pIC50 7.8; human; PMID 32115956)
- 6-Hydroxy-5,7-dimethoxyflavone (inhibitor, inhibition, selective; pIC50 5.4; human; PMID 28263828)
- CBS-3595 (inhibitor, inhibition; pIC50 6.1; human; PMID 28613871)
- CDP840 (inhibitor, inhibition, family selective; pKi 8.1; human; PMID 9631241)
- LEO 239652 (inhibitor, inhibition; pIC50 8.4; human; PMID 33054196)
- LEO 29102 (inhibitor, inhibition; pIC50 8.3; human; PMID 24984230)
- MK-0359 (inhibitor, inhibition; pIC50 8.9; human; PMID 17428447)
- PDE4 inhibitor 16 (inhibitor, inhibition; pIC50 6.6; human; PMID 31099559)
- RS-25344 (inhibitor, inhibition; pIC50 8.4; human; PMID 9720765)
- Ro20-1724 (inhibitor, inhibition, family selective; pIC50 6.2; human; PMID 9177268)
- arctigenin (inhibitor, inhibition; pIC50 5.4; human; PMID 34603793)
- compound 29 [Moslin et al., 2017] (inhibitor, inhibition; pIC50 7.4; human; PMID 30108788)
- compound 3m [PMID: 32603117] (inhibitor, inhibition; pIC50 6.2; human; PMID 32603117)
- mangostanin (inhibitor, inhibition; pIC50 6.4; human; PMID 32115956)
- moracin M (inhibitor, inhibition; pIC50 5.5; human; PMID 22483586)
- prifemilast (inhibitor, inhibition; pIC50 8.8; human)
- rolipram (inhibitor, inhibition, family selective; pIC50 7.2; human; PMID 9177268)
- talaroterphenyl A (inhibitor, inhibition; pIC50 5.9; human; PMID 38943602)
- toddacoumalone (inhibitor, inhibition; pIC50 6.8; human; PMID 24597921)